MNXR157618: Galactolipid galactosyltransferase(20:5(5Z,8Z,11Z,14Z,17Z)/16:3(6Z,9Z,12Z))

Reaction: 1,2-Diacyl-sn-glycerol(16:1(9Z)/16:0) + Digalactosyl-diacylglycerol(20:5(5Z,8Z,11Z,14Z,17Z)/16:3(6Z,9Z,12Z)) = 1,2-Diacyl-3-O-galactosyl-sn-glycerol(16:1(9Z)/16:0) + 1,2-Diacyl-3-O-galactosyl-sn-glycerol(20:5(5Z,8Z,11Z,14Z,17Z)/16:3(6Z,9Z,12Z))
Not balanced or not checked.

The same reaction in each source database:
- BiGG GGGT_EPA_HDTE_3_h (Galactolipid galactosyltransferase(20:5(5Z,8Z,11Z,14Z,17Z)/16:3(6Z,9Z,12Z))): 1,2-Diacyl-sn-glycerol(16:1(9Z)/16:0) + Digalactosyl-diacylglycerol(20:5(5Z,8Z,11Z,14Z,17Z)/16:3(6Z,9Z,12Z)) = 1,2-Diacyl-3-O-galactosyl-sn-glycerol(16:1(9Z)/16:0) + 1,2-Diacyl-3-O-galactosyl-sn-glycerol(20:5(5Z,8Z,11Z,14Z,17Z)/16:3(6Z,9Z,12Z))
